Regulon: glmS regulon
Species: Clostridium difficile 630
Database: RegPrecise 3
Biological process: Amino sugar metabolism
Effector: Glucosamine-6-phosphate
Regulator family: RF00234
Regulog: glmS - Clostridiaceae
Regulator type: RNA regulatory element
Size: 1 genes in 1 operons
Method: comparative genomics reconstruction; positions are relative to the first gene's start codon

Regulated operons:
Operon glmS
  Element: CACCTTTCTAAGCGC... at -232 (score 97.4)
  glmS (CD0120): Glucosamine--fructose-6-phosphate aminotransferase [isomerizing] (EC 2.6.1.16)
